Galactose (part 1 of 2)
Rattus norvegicus, Comparative Toxicogenomics Database, MeSH D005690

Galactose results in increased expression of protein:
- Ager, Aif1, Casp12, Cdkn2a, Cybb, Ddit3, Gfap, Grin1, Grin2b, Hspa5, Itpr3, Nox4 (PMID 34673010)
- Ccn2, Fgf2, Plau, Sp1, Tgfb1 (PMID 30367734)
- Casp3, Casp9, Il1b, Il6 (PMID 32295448)
- Dnm1l, Mfn2, Sqstm1 (PMID 28302704)
- Ins1, Tp53 (PMID 39265715)
- Bax (PMID 25892055)
- Sirt2 (PMID 39400930)

Galactose results in decreased expression of mRNA:
- Gclc, Hmox1, Nqo1, Sod2 (PMID 25892055)
- Atg5, Becn1, Gdnf (PMID 34906534)
- Bcl2 (PMID 35259467)

Galactose results in increased expression of mRNA:
- Bax, Il6, Mapk8, Nfkb1 (PMID 35259467)
- Ctnnb1, Tgfb1 (PMID 39400930)
- Mir34a (PMID 28302704)
- Tnf (PMID 34906534)

Galactose results in decreased expression of protein:
- Atg7, Becn1, Ppargc1a (PMID 28302704)
- Bcl2, Sirt1 (PMID 25892055)
- Mmp9 (PMID 34673010)

Galactose results in increased phosphorylation of protein:
- Eif2ak3, Ern1 (PMID 34673010)
- Mapk1, Mapk3 (PMID 30367734)

Galactose results in increased activity of protein:
- Cat (PMID 17211565)
- Mmp2 (PMID 30367734)

Galactose affects the activity of protein:
- Cat (PMID 32295448)

Galactose results in decreased activity of protein:
- Cat (PMID 34906534)

Galactose affects the localization of protein:
- Nfe2l2 (PMID 25892055)

Interactions in context:
- agomelatine inhibits the reaction [Galactose results in increased expression of AGER protein] (PMID 34673010)
- agomelatine inhibits the reaction [Galactose results in increased expression of AIF1 protein] (PMID 34673010)
- Melatonin inhibits the reaction [Galactose results in increased expression of AIF1 protein] (PMID 34673010)
- candesartan inhibits the reaction [Galactose results in decreased expression of ATG5 mRNA] (PMID 34906534)
- [Glucose deficiency co-treated with Galactose co-treated with Pyruvic Acid] results in increased expression of ATP5F1A protein (PMID 25997894)
- agomelatine inhibits the reaction [Galactose results in increased expression of BAX protein] (PMID 34673010)
- Finasteride inhibits the reaction [Galactose results in increased expression of BAX protein] (PMID 39265715)
- Galactose promotes the reaction [sodium arsenite results in increased expression of BAX mRNA] (PMID 35259467)
- Melatonin inhibits the reaction [Galactose results in increased expression of BAX protein] (PMID 34673010)
- Saponins inhibits the reaction [Galactose results in increased expression of BAX protein] (PMID 25892055)
- agomelatine inhibits the reaction [Galactose results in decreased expression of BCL2 protein] (PMID 34673010)
- Galactose promotes the reaction [sodium arsenite results in decreased expression of BCL2 mRNA] (PMID 35259467)
- Melatonin inhibits the reaction [Galactose results in decreased expression of BCL2 protein] (PMID 34673010)
- Saponins inhibits the reaction [Galactose results in decreased expression of BCL2 protein] (PMID 25892055)
- candesartan inhibits the reaction [Galactose results in decreased expression of BECN1 mRNA] (PMID 34906534)
- [Glucose deficiency co-treated with Galactose co-treated with Pyruvic Acid] inhibits the reaction [Doxorubicin results in decreased expression of BECN1 protein] (PMID 25997894)
- agomelatine inhibits the reaction [Galactose results in increased expression of CASP12 protein] (PMID 34673010)
- Melatonin inhibits the reaction [Galactose results in increased expression of CASP12 protein] (PMID 34673010)
- [Glucose deficiency co-treated with Galactose co-treated with Pyruvic Acid] inhibits the reaction [Doxorubicin results in increased activity of CASP3 protein] (PMID 25997894)
- Melatonin inhibits the reaction [Galactose results in increased expression of CASP3 protein] (PMID 34673010)
- [Glucose deficiency co-treated with Galactose co-treated with Pyruvic Acid] inhibits the reaction [Doxorubicin results in increased activity of CASP9 protein] (PMID 25997894)
- candesartan inhibits the reaction [Galactose results in decreased activity of CAT protein] (PMID 34906534)
- [Galactose co-treated with Finasteride] results in increased expression of CAT mRNA (PMID 39265715)
- Quercetin inhibits the reaction [Galactose results in increased activity of CAT protein] (PMID 17211565)
- Alpinia oxyphylla fruit extract inhibits the reaction [Galactose results in increased expression of CCN2 protein] (PMID 30367734)
- agomelatine inhibits the reaction [Galactose results in increased expression of CDKN2A protein] (PMID 34673010)
- Melatonin inhibits the reaction [Galactose results in increased expression of CDKN2A protein] (PMID 34673010)
- [Glucose deficiency co-treated with Galactose co-treated with Pyruvic Acid] results in increased expression of COX1 protein (PMID 25997894)
- AGK2 compound inhibits the reaction [Galactose results in increased expression of CTNNB1 mRNA] (PMID 39400930)
- agomelatine inhibits the reaction [Galactose results in increased expression of CYBB protein] (PMID 34673010)
- Melatonin inhibits the reaction [Galactose results in increased expression of CYBB protein] (PMID 34673010)
- agomelatine inhibits the reaction [Galactose results in increased expression of DDIT3 protein] (PMID 34673010)
- Melatonin inhibits the reaction [Galactose results in increased expression of DDIT3 protein] (PMID 34673010)
- agomelatine inhibits the reaction [Galactose results in increased phosphorylation of EIF2AK3 protein] (PMID 34673010)
- Melatonin inhibits the reaction [Galactose results in increased phosphorylation of EIF2AK3 protein] (PMID 34673010)
- agomelatine inhibits the reaction [Galactose results in increased phosphorylation of ERN1 protein] (PMID 34673010)
- Alpinia oxyphylla fruit extract inhibits the reaction [Galactose results in increased expression of FGF2 protein] (PMID 30367734)
- Saponins inhibits the reaction [Galactose results in decreased expression of GCLC mRNA] (PMID 25892055)
- candesartan inhibits the reaction [Galactose results in decreased expression of GDNF mRNA] (PMID 34906534)
- agomelatine inhibits the reaction [Galactose results in increased expression of GFAP protein] (PMID 34673010)
- Melatonin inhibits the reaction [Galactose results in increased expression of GFAP protein] (PMID 34673010)
- [Galactose co-treated with Finasteride] results in increased expression of GPX4 protein (PMID 39265715)
- agomelatine inhibits the reaction [Galactose results in increased expression of GRIN1 protein] (PMID 34673010)
- Melatonin inhibits the reaction [Galactose results in increased expression of GRIN1 protein] (PMID 34673010)
- agomelatine inhibits the reaction [Galactose results in increased expression of GRIN2B protein] (PMID 34673010)
- Melatonin inhibits the reaction [Galactose results in increased expression of GRIN2B protein] (PMID 34673010)
- Saponins inhibits the reaction [Galactose results in decreased expression of HMOX1 mRNA] (PMID 25892055)
- Melatonin inhibits the reaction [Galactose results in increased expression of HSPA5 protein] (PMID 34673010)
- AGK2 compound inhibits the reaction [Galactose results in increased expression of IL1B protein] (PMID 39400930)
- [Galactose co-treated with Aluminum Chloride] results in increased expression of IL1B protein (PMID 29405769)
- thymoquinone inhibits the reaction [[Galactose co-treated with Aluminum Chloride] results in increased expression of IL1B protein] (PMID 29405769)
- Galactose promotes the reaction [sodium arsenite results in increased expression of IL6 mRNA] (PMID 35259467)
- [Galactose co-treated with Aluminum Chloride] results in increased expression of IRF3 mRNA (PMID 29405769)
- thymoquinone inhibits the reaction [[Galactose co-treated with Aluminum Chloride] results in increased expression of IRF3 mRNA] (PMID 29405769)
- agomelatine inhibits the reaction [Galactose results in increased expression of ITPR3 protein] (PMID 34673010)
- Melatonin inhibits the reaction [Galactose results in increased expression of ITPR3 protein] (PMID 34673010)
- LCT protein results in increased hydrolysis of Galactose (PMID 14701853)
- Alpinia oxyphylla fruit extract inhibits the reaction [Galactose results in increased phosphorylation of MAPK1 protein] (PMID 30367734)
- Alpinia oxyphylla fruit extract inhibits the reaction [Galactose results in increased phosphorylation of MAPK3 protein] (PMID 30367734)
- Galactose promotes the reaction [sodium arsenite results in increased expression of MAPK8 mRNA] (PMID 35259467)
- Alpinia oxyphylla fruit extract inhibits the reaction [Galactose results in increased activity of MMP2 protein] (PMID 30367734)
- agomelatine inhibits the reaction [Galactose results in decreased expression of MMP9 protein] (PMID 34673010)
- Alpinia oxyphylla fruit extract inhibits the reaction [Galactose results in increased expression of and results in increased activity of MMP9 protein] (PMID 30367734)
- Galactose results in increased expression of and results in increased activity of MMP9 protein (PMID 30367734)
- Melatonin inhibits the reaction [Galactose results in decreased expression of MMP9 protein] (PMID 34673010)
- [Galactose co-treated with Aluminum Chloride] results in increased expression of MYD88 mRNA (PMID 29405769)
- thymoquinone inhibits the reaction [[Galactose co-treated with Aluminum Chloride] results in increased expression of MYD88 mRNA] (PMID 29405769)
- [Glucose deficiency co-treated with Galactose co-treated with Pyruvic Acid] results in increased expression of NDUFB8 protein (PMID 25997894)
- Saponins inhibits the reaction [Galactose affects the localization of NFE2L2 protein] (PMID 25892055)
- Galactose promotes the reaction [sodium arsenite results in increased expression of NFKB1 mRNA] (PMID 35259467)
- agomelatine inhibits the reaction [Galactose results in increased expression of NOX4 protein] (PMID 34673010)
- Melatonin inhibits the reaction [Galactose results in increased expression of NOX4 protein] (PMID 34673010)
- Saponins inhibits the reaction [Galactose results in decreased expression of NQO1 mRNA] (PMID 25892055)
- Galactose inhibits the reaction [Cyclic AMP results in increased activity of OAT protein] (PMID 2827574)
- Alpinia oxyphylla fruit extract inhibits the reaction [Galactose results in increased expression of PLAU protein] (PMID 30367734)
- Saponins inhibits the reaction [Galactose results in decreased expression of SIRT1 protein] (PMID 25892055)
- AGK2 compound inhibits the reaction [Galactose results in increased expression of SIRT2 protein] (PMID 39400930)
- [Galactose co-treated with Finasteride] results in increased expression of SOD1 mRNA (PMID 39265715)
- Saponins inhibits the reaction [Galactose results in decreased expression of SOD2 mRNA] (PMID 25892055)
- Alpinia oxyphylla fruit extract inhibits the reaction [Galactose results in increased expression of SP1 protein] (PMID 30367734)
- [Glucose deficiency co-treated with Galactose co-treated with Pyruvic Acid] results in increased expression of TFAM protein (PMID 25997894)
- AGK2 compound inhibits the reaction [Galactose results in increased expression of TGFB1 mRNA] (PMID 39400930)
- Alpinia oxyphylla fruit extract inhibits the reaction [Galactose results in increased expression of TGFB1 protein] (PMID 30367734)
- [Galactose co-treated with Aluminum Chloride] results in increased expression of TICAM1 mRNA (PMID 29405769)
- thymoquinone inhibits the reaction [[Galactose co-treated with Aluminum Chloride] results in increased expression of TICAM1 mRNA] (PMID 29405769)
- [Galactose co-treated with Aluminum Chloride] results in increased expression of TLR2 mRNA (PMID 29405769)
- thymoquinone inhibits the reaction [[Galactose co-treated with Aluminum Chloride] results in increased expression of TLR2 mRNA] (PMID 29405769)
- [Galactose co-treated with Aluminum Chloride] results in increased expression of TLR4 mRNA (PMID 29405769)
- thymoquinone inhibits the reaction [[Galactose co-treated with Aluminum Chloride] results in increased expression of TLR4 mRNA] (PMID 29405769)
- candesartan inhibits the reaction [Galactose results in increased expression of TNF mRNA] (PMID 34906534)
- [Galactose co-treated with Aluminum Chloride] results in increased expression of TNF protein (PMID 29405769)
- Galactose promotes the reaction [sodium arsenite results in increased expression of TNF mRNA] (PMID 35259467)
- thymoquinone inhibits the reaction [[Galactose co-treated with Aluminum Chloride] results in increased expression of TNF protein] (PMID 29405769)
- Finasteride inhibits the reaction [Galactose results in increased expression of TP53 protein] (PMID 39265715)
- [Glucose deficiency co-treated with Galactose co-treated with Pyruvic Acid] inhibits the reaction [Doxorubicin results in increased expression of TP53 protein] (PMID 25997894)

Effects on cell and tissue processes:
- Galactose results in increased aging, in Heart (PMID 30367734)
- Galactose results in increased alditol:NADP+ 1-oxidoreductase activity, in Liver (PMID 17211565)
- Galactose results in increased alditol:NADP+ 1-oxidoreductase activity, in Brain (PMID 17211565)
- Quercetin inhibits the reaction [Galactose results in increased alditol:NADP+ 1-oxidoreductase activity], in Liver (PMID 17211565)
- Quercetin inhibits the reaction [Galactose results in increased alditol:NADP+ 1-oxidoreductase activity], in Brain (PMID 17211565)
- [Galactose co-treated with Aluminum Chloride] results in increased amyloid fibril formation, in Corpus Striatum (PMID 29405769)
- thymoquinone inhibits the reaction [[Galactose co-treated with Aluminum Chloride] results in increased amyloid fibril formation], in Corpus Striatum (PMID 29405769)
- candesartan inhibits the reaction [Galactose results in increased apoptotic chromosome condensation], in Hippocampus (PMID 34906534)
- Galactose results in increased apoptotic chromosome condensation, in Hippocampus (PMID 34906534)
- agomelatine inhibits the reaction [Galactose results in increased apoptotic process], in CA1 Region, Hippocampal (PMID 34673010)
- agomelatine inhibits the reaction [Galactose results in increased apoptotic process], in CA3 Region, Hippocampal (PMID 34673010)
- agomelatine inhibits the reaction [Galactose results in increased apoptotic process], in Dentate Gyrus (PMID 34673010)
- Finasteride inhibits the reaction [Galactose results in increased apoptotic process] (PMID 39265715)
- Galactose results in increased apoptotic process (PMID 25892055, 39265715)
- Galactose results in increased apoptotic process, in Cell Line, Tumor (PMID 25892055)
- Galactose results in increased apoptotic process, in CA1 Region, Hippocampal (PMID 34673010)
- Galactose results in increased apoptotic process, in CA3 Region, Hippocampal (PMID 34673010)
- Galactose results in increased apoptotic process, in Dentate Gyrus (PMID 34673010)
- Melatonin inhibits the reaction [Galactose results in increased apoptotic process], in CA1 Region, Hippocampal (PMID 34673010)
- Melatonin inhibits the reaction [Galactose results in increased apoptotic process], in CA3 Region, Hippocampal (PMID 34673010)
- Melatonin inhibits the reaction [Galactose results in increased apoptotic process], in Dentate Gyrus (PMID 34673010)
- Saponins inhibits the reaction [Galactose results in increased apoptotic process] (PMID 25892055)
- Saponins inhibits the reaction [Galactose results in increased apoptotic process], in Cell Line, Tumor (PMID 25892055)
- Galactose results in increased ATP-dependent activity, in Liver, Mitochondria (PMID 32295448)
- [Galactose co-treated with Glucose deficiency] promotes the reaction [Isoxazoles affects ATP metabolic process], in Muscle Fibers, Skeletal, Cell Line (PMID 28942197)
- [Galactose co-treated with Glucose deficiency] promotes the reaction [[Isoxazoles affects ATP metabolic process] which results in decreased abundance of Adenosine Triphosphate], in Muscle Fibers, Skeletal, Cell Line (PMID 28942197)
- Galactose promotes the reaction [Glucose deficiency inhibits the reaction [Paraquat results in increased cell death]], in Dopaminergic Neurons, Cell Line, Transformed (PMID 27324791)
- [[Glucose deficiency co-treated with Galactose] results in increased susceptibility to 1-Methyl-4-phenyl-1,2,3,6-tetrahydropyridine metabolite] which results in increased cell death, in Dopaminergic Neurons, Cell Line, Transformed (PMID 27324791)
- Galactose results in decreased cell population proliferation, in Cell Line, Tumor (PMID 25892055)
- Saponins inhibits the reaction [Galactose results in decreased cell population proliferation], in Cell Line, Tumor (PMID 25892055)
- agomelatine inhibits the reaction [[Galactose affects cellular calcium ion homeostasis] which results in increased abundance of Calcium], in Hippocampus, Neurons (PMID 34673010)
- Galactose affects cellular calcium ion homeostasis, in Hippocampus, Neurons (PMID 34673010)
- [Galactose affects cellular calcium ion homeostasis] which results in increased abundance of Calcium, in Hippocampus, Neurons (PMID 34673010)
- Melatonin inhibits the reaction [[Galactose affects cellular calcium ion homeostasis] which results in increased abundance of Calcium], in Hippocampus, Neurons (PMID 34673010)
- [Galactose co-treated with Aluminum Chloride] affects cognition (PMID 29405769)
- thymoquinone inhibits the reaction [[Galactose co-treated with Aluminum Chloride] affects cognition] (PMID 29405769)
- Alpinia oxyphylla fruit extract inhibits the reaction [Galactose results in increased collagen biosynthetic process], in Heart (PMID 30367734)
